HTR2C: pathway-derived functional interactions
Reactome functional interaction network. Organism: Homo sapiens.

HTR2C is acted on by [activation] GRK2.
HTR2C is acted on by [catalysis, shared input] CYSLTR1, CYSLTR2.
HTR2C is functionally linked, without direction, to [same complex, same reaction] CCL11, EDN1.
HTR2C is functionally linked, without direction, to [same complex, shared input] CCL4, F2, FLJ00404, GNA11, GNA14, GNA15, GNAQ, GNB1, GNG2.
HTR2C is functionally linked, without direction, to [same complex] GNAS, GNGT1.